Candidate Homo sapiens genes, from OCR of the figure and alias matching: EDN1, EDN3, JAK2, STAT3, PRKAA1, PRKAA2, PRKAB1, PRKAB2, PRKAG1, PRKAG2, PRKAG3, SPHK1, SPHK2, JUN, MAPK8, MAPK9, MAPK10, EDNRA, PRKCA, MAP2K1, MAPK3, FOS

Caption: Summary of the mechanism by which ET-3 differs from ET-1 to regulate the growth of 3T3-L1 preadipocytes. ET-3 signalling to induce preadipocyte growth is mediated through the AMPK, JNK/c-JUN, JAK2/STAT3, SphK, SMase2, and ETAR pathways. Compared with the growth signal of ET-1 in preadipocytes, the signal transduction of ET-3 is independent of the PKC pathway.
Paper: Investigation of the Molecular Mechanisms by Which Endothelin-3 Stimulates Preadipocyte Growth. An-Ci Siao, et al. Front Endocrinol (Lausanne). 2021;12:661828. PMC8176213, F8
Pathway figure: Investigation of the Molecular Mechanisms by Which Endothelin-3 Stimulates Preadipocyte Growth
